IFT88 (intraflagellar transport 88 homolog (Chlamydomonas))
Signalling relations curated in SPIKE. Organism: Homo sapiens.

Interacts with: KIAA1549L (Y2H) [PMID 14667819]; SMNDC1 (Y2H) [PMID 17145710, 17353931]; PRRC2A (IP) [PMID 14667819, 16713569]